iYali: Biotin metabolism
Organism: Yarrowia lipolytica
4 reactions and 5 genes.

- 8-amino-7-oxononanoate + S-adenosyl-L-methionine <=> S-adenosyl-4-methylthio-2-oxobutanoate + 7,8-diaminononanoate in the cytoplasm. adenosylmethionine-8-amino-7-oxononanoate transaminase (EC 2.6.1.62), encoded by YALI0A08734g or YALI0C05709g. KEGG R03231. Reaction curated in iYali4.0
- 7,8-diaminononanoate + ATP + CO2 <=> ADP + dethiobiotin + 3 H+ + phosphate in the cytoplasm. dethiobiotin synthase (EC 6.3.3.3), encoded by YALIUNK1. KEGG R03182. Reaction curated in iYali4.0
- dethiobiotin + polysulphur <=> biotin + 2 H+ in the cytoplasm. biotin synthase (EC 2.8.1.6), encoded by YALI0D15400g. Reaction included due to orthology and bidirectional BLAST with S. cerevisiae gene, added by getModelFromHomology
- ATP + biotin + H+ => biotinyl-5'-AMP + diphosphate in the cytoplasm. biotin-[acetyl-CoA-carboxylase] ligase (EC 6.3.4.-, 6.3.4.10, 6.3.4.11, 6.3.4.15, 6.3.4.9), encoded by YALI0E30591g. PMID 9688262. KEGG R01074. Reaction included due to orthology and bidirectional BLAST with S. cerevisiae gene, added by getModelFromHomology

Genes: YALI0A08734g, YALI0C05709g, YALI0D15400g, YALI0E30591g, YALIUNK1